Prominent Steatosis with Hypermetabolism of the Cell Line Permissive for Years of Infection with Hepatitis C Virus
Prominent Steatosis with Hypermetabolism of the Cell Line Permissive for Years of Infection with Hepatitis C Virus. Kazuo Sugiyama, et al. PLoS One. 2014;9(4):e94460. PMC3981821, F6

(A) A metabolic map of glycolysis, the pentose phosphate pathway, and the serine synthetic pathway with gene expression is depicted in the same way as in . Underlined: essential amino acid. Abbreviations: G1P, glucose-1-phosphate; G6P, glucose-6-phosphate; F6P, fructose 6-phosphate; F1,6P, fructose 1,6-diphosphate; DHAP, dihydroxyacetone phosphate; GA3P, glyceraldehyde 3-phosphate; 1,3PG, 1,3-Bisphosphoglycerate; 3PG, 3-Phosphoglyceric acid; 2PG, 2-phosphoglycerate; PEP, phosphoenolpyruvate; 6PG, 6-phosphogluconolactone; Ru5P, ribulose 5-phosphate; X5P, xylulose 5-phosphate; R5P, ribose 5-phosphate; S7P, sedoheptulose 7-phosphate; E4P, erythrose 4-phosphate; X5P, xylulose 5-phosphate; PRPP, phosphoribosyl pyrophosphate; IMP, inosine monophosphate; Ser, serine; Gly, glycine; Thr, threonine. Symbols (¶, *, N.D., n.a.) represent the same meaning as in . (B) Immunoblot analysis of the selected enzymes. The control was the same beta-actin as in .

Automatic matches of the figure's words to Homo sapiens gene names (unchecked): PPAT, MTHFD2, PRPS1L1, PRPS2, PGM1, PGM2, RPIA, GCK, PGD, G6PD, TALDO1, G6PC2, G6PC3, TKT, GPI, PFKL, FBP1, ALDOA, ALDOB, ALDOC, TPI1, GAPDH, SHMT1, SHMT2, PGK1, PSAT1, PSPH, PGAM1, PGAM2, SDS, ENO1, PKLR, LDHA
Automatic matches of the figure's words to Mus musculus gene names (unchecked): Ppat, Mthfd2, Prps1l1, Prps2, Pgm1, nd, Rpia, Gck, Pgd, Taldo1, G6pc2, G6pc3, Tkt, Pfkl, Fbp1, Aldoa, Aldob, Aldoc, Tpi1, Gapdh, Shmt1, Shmt2, Pgk1, Psat1, Psph, Pgam1, Pgam2, Sds, Eno1, Pklr, Ldha
